Pathway: CTP biosynthesis via de novo pathway
Organism: Blochmanniella pennsylvanica (strain BPEN)

Class: Pyrimidine metabolism

Sub-pathway: UDP from UMP (UMPK route)
Step 1 of 1: Uridylate kinase, gene pyrH (BPEN_281), UniProt Q493D0, EC 2.7.4.22
  UMP + ATP = UDP + ADP [RHEA:24400]
  Regulation: Allosterically activated by GTP. Inhibited by UTP.
  Location: Cytoplasm
  Function: Catalyzes the reversible phosphorylation of UMP to UDP.
  Evidence for the pathway: by sequence model

Sub-pathway: CTP from UDP
Step 2 of 2: CTP synthase, gene pyrG (BPEN_161), UniProt Q493N6, EC 6.3.4.2
  UTP + L-glutamine + ATP + H2O = CTP + L-glutamate + ADP + phosphate + 2 H(+) [RHEA:26426]
  L-glutamine + H2O = L-glutamate + NH4(+) [RHEA:15889]
  UTP + NH4(+) + ATP = CTP + ADP + phosphate + 2 H(+) [RHEA:16597]
  Regulation: Allosterically activated by GTP, when glutamine is the substrate; GTP has no effect on the reaction when ammonia is the substrate. The allosteric effector GTP functions by stabilizing the protein conformation that binds the tetrahedral intermediate(s) formed during glutamine hydrolysis. Inhibited by the product CTP, via allosteric rather than competitive inhibition.
  Function: Catalyzes the ATP-dependent amination of UTP to CTP with either L-glutamine or ammonia as the source of nitrogen. Regulates intracellular CTP levels through interactions with the four ribonucleotide triphosphates.
  Evidence for the pathway: by sequence model
